Reaction: Carbendazim + H2O <=> N-(1H-1,3-Benzodiazol-2-yl)carbamate + Methanol
KEGG reaction R13239

Equation
Carbendazim + H2O <=> N-(1H-1,3-Benzodiazol-2-yl)carbamate + Methanol

Compounds
* H2O (C00001, H2O)
* Methanol (C00132, CH4O)
* Carbendazim (C10897, C9H9N3O2)
* N-(1H-1,3-Benzodiazol-2-yl)carbamate (C22848)

Enzymes
* carbendazim hydrolysing esterase (EC 3.1.1.122)

Comment
* the first step of two-step reaction (see R13238, R13239+R13240)

Cross-references
* RHEA: 78418
